Arachidonic Acid
Oryzias latipes, Comparative Toxicogenomics Database, MeSH D016718

Arachidonic Acid results in increased expression of mRNA:
- PTGS2 (PMID 20801906)
